Possible Homo sapiens genes, matched automatically to the figure's text: NGF, NRP1, GIPC1

Caption: i. NGF is released from diseased tissues (e.g., sites of injury, inflammation, cancer) in close proximity to the peripheral endings of nociceptors. ii. At the surface of nociceptors, NGF binds to both NRP1 and TrkA, forming a ternary NGF/NRP1/TrkA complex with a 2:2:2 stoichiometry. iii. TrkA signals from the plasma membrane and endosomes to activate kinases and ion channels. iv. Activation and sensitization of TRPV1 and Na+ and Ca2+ channels lead to increased excitability of nociceptors. v. NRP1 chaperones TrkA from the biosynthetic pathway to the plasma membrane and to signaling endosomes, which further enhances excitability of nociceptors. vi. GIPC1 interacts with NRP1 and TrkA, linking the complex to the myosin VI molecular motor to amplify pain signaling. As such, by binding NGF and interacting with TrkA, NRP1 is a coreceptor that facilitates NGF/TrkA signaling of pain
Paper: Neuropilin-1 inhibition suppresses nerve growth factor signaling and nociception in pain models. Chloe J. Peach, et al. J Clin Invest. 2024 Nov 26;135(4). PMC11827847, F10
Pathway figure: Hypothesized mechanism by which NRP1 mediates NGF/TrkA pain signaling
